Organism: Mus musculus

Ligands in cell-cell communication lists:
- Cntn1 (Contactin-1): listed by Baccin 2020, ConnectomeDB2025, NicheNet v1; inferred from the human pair; predicted; membrane ligand; curators' verdict: correct; PMID 27017186, 31501903
- App (Amyloid-beta precursor protein): listed by NicheNet v1; predicted
- Cntnap1 (Contactin-associated protein 1): listed by ConnectomeDB2025; inferred from the human pair; PMID 11839274
- Nrcam (Neuronal cell adhesion molecule): listed by ConnectomeDB2025; inferred from the human pair; PMID 11728309

Receptor: Nfasc
Protein name: Neurofascin